Category: Tachykinin precursors
Organism: Homo sapiens
Source: HGNC, mainclass

Members (3):
1. TAC1, TAC3, TAC4